Pathway figure: Au(iii)-aryl intermediates in oxidant-free C–N and C–O cross-coupling catalysis
Paper: PMC5452266
